Organism: Homo sapiens
Source: DIANA-TarBase

Experimentally supported targets (73):
ACTR3 ANGEL2 ARHGAP11A ARHGEF2 BTG1 CAND1 CD44 CDC25B CEMIP CHD9 COL1A2 DCBLD2 DLD EN1 ENTPD6 ETNK1 FOSL2 FSTL1 FXR1 FYTTD1 GOLM2 GPNMB GREM1 HNRNPA1 HNRNPH1
ID1 IER2 KLF9 MAP1B MAP3K20 MOB1A NAGA NEUROD1 NOTCH2NLA NPAS2 NRP1 NTN4 PDGFRA PDS5B PIGL PPP1R12A PPT1 PTGS2 RAC1 RBM12B RGMB RPAP3 RPRD1A RPRD1B RPS16
SAMD12 SCARB2 SEC24A SLC38A2 SLC39A14 SLC44A1 SMG1 SMPD1 SOD2 TOR1AIP2 TPGS2 TRAPPC10 TSC22D1 TXNIP UBE3A UBE4A UBQLN2 VPS13D VPS25 WEE1 WNT5A ZBTB38 ZNF431

microRNA: hsa-miR-381-3p
